Complex: SMAD1-OAZ-HsN3 complex
Organism: Mammalia
Source: CORUM 5.0

Subunits:
OAZ1
PSMB4
SMAD1